ZCCHC8: innate immunity interactions
Curated in InnateDB. Organism: Homo sapiens.

BMI1 interacts with ZCCHC8 (physical association). coimmunoprecipitation, epithelial cell, prostate gland, PMID 24457600; affinity chromatography technology, PMID 24457600